Automatic matches of the figure's words to Homo sapiens gene names (unchecked): XRN2

Caption: The role of exoribonucleases as PTGS suppressors. (A) In the nucleus, the 5′-3′ exoribonuclease XRN3 degrades nascent transcripts during polymerase II (Pol II) transcription elongation and participates in termination. This prevents the synthesis of aberrant or readthrough transcripts that could serve as substrates for RNA-dependent RNA polymerase (RDR). (B) In the cytoplasm, both 5′-3′ and 3′-5′ mRNA-degrading enzymes efficiently remove aberrant or superfluous mRNAs that could otherwise become substrates for siRNA generation via the SGS3-RDR6-DCL2/4-dependent pathway. In the absence of exoribonucleases, increased levels of siRNAs are observed in Arabidopsis mutants (Table 2). (C) The exoribonucleases XRN2 and XRN3 are involved in the processing of ribosomal RNA precursors (pre-rRNA). Defects in this process lead to the production of ribosomal siRNAs (risiRNAs), which depend on the DCL2/4 and RDR1 (Hang et al., 2023) or RDR6 (You et al., 2019)
Paper: RNA interference and turnover in plants -a complex partnership. Michal Krzyszton, et al. Front Plant Sci. 2025;16(NA). PMC12259633, F3
Pathway figure: Exoribonucleases as PTGS suppressors
